Organism: Homo sapiens
Assembly: Heterododecamer

Components:
- PRMT5 (Protein arginine N-methyltransferase 5, UniProt O14744), 4 copies
- CLNS1A (Methylosome subunit pICln, UniProt P54105), 4 copies
- WDR77 (Methylosome protein WDR77, UniProt Q9BQA1), 4 copies

Disease: Glioblastoma
EC: 2.1.1.320
Rhea reactions: RHEA:48108
Reactome: R-HSA-191849
PDB structures: 6CKC, 6K1S, 6V0O, 5emj, 5emm, 4X63, 5emk, 5eml, 4x60, 4x61, 5c9z
Evidence: biological system reconstruction evidence based on inference from background scientific knowledge used in manual assertion (ECO:0005547); intact:EBI-12595199
References: PMID 34358446, PMID 21081503, PMID 11756452

Complex: PRMT5 methylosome complex, CLNS1A variant
Complex Portal accession: CPX-696
Also called: IBP72:CLNS1A:WDR77 complex; PRMT5:CLCI:WDR77 complex; PRMT5:ICLN:WDR77 complex; PRMT5:CLNS1A:MEP50 complex; PRMT5:CLNS1A:WD45 complex; 20S methylosome; 20S PRMT5-containing methyltransferase complex; PRMT5 complex

Type II arginine methyltransferase which dimethylates substrate proteins by catalyzing a 2-step transfer of 2 methyl groups from 2 S-adenosyl methionine (SAM) cofactor molecules to substrate arginine residues. CLNS1A recruits the complex to subunits of the spliceosome, SmB/B (P14678), SmD1 (P62314), and SmD2 (P62316), and ribosomal proteins, LSM4 (Q9Y4Z0), LSM10 (Q969L4) and LSM11 (P83369), for methylation thus regulating cellular splicing activity and the formation of RNA processing bodies. Binding to CHTOP (Q9Y3Y2) recruits the methylosome complex to selective sites on the chromosome, where it methylates Histone H4 Arg-3 and activates transcription.

Properties: PRMT5 and WDR77 form into a stable 4:4 hetero-octameric assembly with the PRMT5 molecules forming a tetramer at the center of the complex, and MEP50 molecules attached to the outer surface. The substrate adaptor protein, CLNS1A, binds the TIM barrel domain of PRMT5, within a shallow groove created by two short anti-parallel, protruding beta-strands

Gene Ontology: nucleus (GO:0005634); methylosome (GO:0034709); protein methyltransferase activity (GO:0008276); positive regulation of mRNA splicing, via spliceosome (GO:0048026); spliceosomal snRNP assembly (GO:0000387)